Organism: Saccharomyces cerevisiae (strain ATCC 204508 / S288c) (Baker's yeast)

Sub-pathway: glutaryl-CoA from L-lysine
Step 6 of 6: Dihydrolipoyllysine-residue succinyltransferase component of 2-oxoglutarate dehydrogenase complex, mitochondrial, gene KGD2 (YDR148C), UniProt P19262, EC 2.3.1.61
  N(6)-[(R)-dihydrolipoyl]-L-lysyl-[protein] + succinyl-CoA = N(6)-[(R)-S(8)-succinyldihydrolipoyl]-L-lysyl-[protein] + CoA [RHEA:15213] PMID:2115121
  Cofactors: (R)-lipoate
  Location: Mitochondrion

Pathway: L-lysine degradation via saccharopine pathway (amino-acid degradation) in Saccharomyces cerevisiae (strain ATCC 204508 / S288c) (Baker's yeast).
